Pathway figure: PTEN Nuclear Functions
Paper: PTEN Nuclear Functions. Jason Ho, et al. Cold Spring Harb Perspect Med. 2020 May;10(5):a036079. PMC7197421, F2

Caption: PTEN deficiency drives a progrowth, antiapoptotic and DNA damage-prone phenotype. (A) In PTEN wild-type (WT) cells exposed to genotoxic stress, PTEN coordinates a cellular response that determines the balance between “DNA repair and survival” and “DNA damage and apoptosis” outcomes via lipid phosphatase-dependent regulation of PI3K signaling in the cytoplasm and protein phosphatase activity-dependent regulation of the DNA damage response (DDR) in the nucleus. (B) In PTEN-null cells exposed to genotoxic stress, loss of cytoplasmic PTEN function drives hyperactivation of the progrowth and antiapoptotic PI3K/Akt signaling pathway while loss of PTEN nuclear function leads to accumulation of DNA damage. The increase in apoptotic signals emanating from failure to repair DNA is countered by constitutive activation of PI3K/Akt survival signaling, allowing unrepaired cells to reenter the cycle despite accumulating irreparable DNA damage and further contributing to the diseased state. (L) lipid phosphatase activity, (P) protein phosphatase activity.
